MNXR132823: (S)-mandelate dehydrogenase

Reaction: FMNH2 + 2 H(+) + 2-oxohexanoate = FMN + 2-hydroxyhexanoate
Mass and charge balanced.
Compounds:
- FMNH2 (MNXM1107623; chebi:57618), C17H21N4O9P, charge -2, SMILES CC1=C(C)C=C2C(=C1)NC1=C(NC(=O)NC1=O)N2C[C@H](O)[C@H](O)[C@H](O)COP(=O)([O-])[O-]
- H(+) (MNXM1; mnx:PROTON), H, charge 1, SMILES [H+]
- 2-oxohexanoate (MNXM3161; chebi:35177), C6H9O3, charge -1, SMILES CCCCC(=O)C(=O)[O-]
- FMN (MNXM1364147; chebi:17621), C17H21N4O9P, charge 0, SMILES CC1=C(C)C=C2C(=C1)N=C1C(=O)NC(=O)N=C1N2C[C@H](O)[C@H](O)[C@H](O)COP(=O)(O)O
- 2-hydroxyhexanoate (MNXM14259; chebi:133738), C6H11O3, charge -1, SMILES CCCCC(O)C(=O)[O-]
EC numbers: 1.1.99.31 ((S)-mandelate dehydrogenase)

The same reaction in each source database:
- SABIO-RK 6618: Riboflavin-5-phosphate + 2-Hydroxyhexanoate = 2-Oxohexanoate + Reduced FMN
